Candidate Homo sapiens genes, from OCR of the figure and alias matching: TNF, TRADD, TRAF2, FADD, GZMB, GZMA, GPX4

Caption: Key programmed necrosis pathways. The classical necroptotic pathway is activated by TNF stimulation. TNF binds to TNFR1 and leads to the formation of complex I. In the absence of caspase 8 activity, RIP1 interacts with RIPK3, FADD and MLKL to form complex IIb, which mediates necroptosis. Pyroptosis has been considered as gasdermin-mediated necrosis. Endogenous caspases and lymphocyte-derived Granzyme A/Granzyme B are able to cleave and activate individual gasdermins (GSDM) which further triggers pyroptosis. Ferroptosis is a failsafe rather than a typical cell death pathway. GPX4 and FSP1 prevent lipid peroxidation which is key to drive ferroptosis.
Paper: The Role of Programmed Necrosis in Colorectal Cancer. Yu-Qiang Yu, et al. Cancers (Basel). 2022 Sep;14(17):4295. PMC9455009, F1
Pathway figure: Programmed Necrosis in Colorectal Cancer
